NME7 (non-metastatic cells 7, protein expressed in (nucleoside-diphosphate kinase))
Signalling relations curated in SPIKE. Organism: Homo sapiens.

Interacts with: TCHP (Y2H) [PMID 16189514, 17145710]; ZNF263 (IP) [PMID 16189514]; KRT18 (IP) [PMID 16189514]; FKBP6 (IP) [PMID 16189514]; NT5C2 (IP) [PMID 16189514]